cacospongionolide B
Mus musculus, Comparative Toxicogenomics Database, MeSH C098384

Interactions in context:
- cacospongionolide B inhibits the reaction [Zymosan results in increased degradation of NFKBIA protein] (PMID 12721113)
- cacospongionolide B inhibits the reaction [Zymosan results in increased phosphorylation of NFKBIA protein] (PMID 12721113)
- cacospongionolide B inhibits the reaction [Zymosan results in increased expression of NOS2 protein] (PMID 12721113)
- cacospongionolide B inhibits the reaction [Zymosan results in increased expression of PTGS2 protein] (PMID 12721113)
- cacospongionolide B inhibits the reaction [Zymosan affects the localization of RELA protein] (PMID 12721113)
- cacospongionolide B inhibits the reaction [Zymosan results in increased expression of TNF mRNA] (PMID 12721113)
- cacospongionolide B inhibits the reaction [Zymosan results in increased secretion of TNF protein] (PMID 12721113)
